An enzyme

The enzyme described above: Deleted entry
EC 2.4.1.112
Class: Transferases > Glycosyltransferases > Hexosyltransferases

## Comment
Deleted entry: alpha-1,4-glucan-protein synthase (UDP-forming). The protein referred to in this entry is now known to be glycogenin so the entry has been incorporated into EC 2.4.1.186, glycogenin glucosyltransferase

## History
EC 2.4.1.112 created 1984, deleted 2007
